# ThiR regulon

Organism: Thermococcus onnurineus NA1
Source: RegPrecise 3
Regulator type: Transcription factor
Regulation mode: repressor
Size: 5 genes in 2 operons
Method: comparative genomics reconstruction; positions are relative to the first gene's start codon

Regulated operons:
- thiP-thiQ. Site: AAAACCGAGTTGT at -17 (score 4.5). Genes: thiP (TON_1959): Thiamin ABC transporter, transmembrane component; thiQ (TON_1958): Thiamin ABC transporter, ATPase component.
- thiR-TON_1435-yjbQ. Site: ATAACCGGGTTTT at -24 (score 4.5). Genes: thiR (TON_1436): Thiamin-phosphate synthase-like transcriptional regulator ThiR; TON_1435: hypothetical protein; yjbQ (TON_1434): YjbQ (alternate ThiE).

Biological process: Thiamine transport; Thiamine biosynthesis
Effector: Thiamine phosphate
Regulator family: [Other]
Regulator locus tag: TON_1436
Regulog: ThiR - Thermococcales
